iUMNK88_1353: Translation
Organism: Escherichia coli UMNK88
1 reaction and 1 gene.

1. Pseudouridylate synthase
   2 H+ + Alpha-D-Ribose 5-phosphate + Uracil → H2O + Pseudouridine 5 phosphate C9H11N2O9P  (cytosol)
   Genes: UMNK88_3249